cyth1a (ZFIN:ZDB-GENE-030131-657)
GO-CAM causal activity model. Organism: Danio rerio.

Annotated activities:
- cyth1a acts causally upstream of or within epiboly involved in gastrulation with mouth forming second [PMID 28736167]